Organism: Homo sapiens

Regulation collected from pathway and interaction resources:
1. FOXP3 (Forkhead box protein P3) regulates transcription of [this gene product] [HTRIdb; PMID 20554955]
2. Binding partners, no direction known: CCDC85B [HPRD, SPIKE; PMID 16189514]; DCX [HINT, HuRI, IntAct; PMID 33961781, 25416956]; ST3GAL3 [HPRD, SPIKE; PMID 16169070]

Intercellular roles and location: intracellular

Target: ZBTB5
Identifier: O15062
Protein name: Zinc finger and BTB domain-containing protein 5